(24S)-cholest-5-ene-3beta,7alpha,24-triol:NAD+ 3-oxidoreductase
KEGG reaction R08721

Equation
(24S)-Cholest-5-ene-3beta,7alpha,24-triol + NAD+ <=> 7alpha,24-Dihydroxy-4-cholesten-3-one + NADH + H+

Compounds
NAD+ (C00003, C21H28N7O14P2)
NADH (C00004, C21H29N7O14P2)
H+ (C00080, H)
(24S)-Cholest-5-ene-3beta,7alpha,24-triol (C15518, C27H46O3)
7alpha,24-Dihydroxy-4-cholesten-3-one (C17331, C27H44O3)

Substrate-product pairs
NAD+ / NADH (RC00001)
(24S)-Cholest-5-ene-3beta,7alpha,24-triol / 7alpha,24-Dihydroxy-4-cholesten-3-one (RC01111)

Pathways
Primary bile acid biosynthesis (map00120)

Enzymes
cholest-5-ene-3beta,7alpha-diol 3beta-dehydrogenase (EC 1.1.1.181)

Orthologs
cholest-5-ene-3beta,7alpha-diol 3beta-dehydrogenase (HSD3B7, K12408): human HSD3B7
